gingerglycolipid C
Homo sapiens, Comparative Toxicogenomics Database, MeSH C089059

Effects on cell and tissue processes:
- [epigallocatechin gallate affects regulation of cellular metabolic process] which results in decreased abundance of gingerglycolipid C, in HT29 Cells (PMID 32512070)
